MNXR145135: G glutamyltransferase

Reaction: L-alanine + H(+) + glutathione = gamma-Glu-Ala + L-cysteinylglycine
Mass and charge balanced.
Compounds:
- L-alanine (MNXM1105732; chebi:57972), C3H7NO2, charge 0, SMILES C[C@H]([NH3+])C(=O)[O-]
- H(+) (MNXM1; mnx:PROTON), H, charge 1, SMILES [H+]
- glutathione (MNXM490899; chebi:57925), C10H16N3O6S, charge -1, SMILES [NH3+][C@@H](CCC(=O)N[C@@H](CS)C(=O)NCC(=O)[O-])C(=O)[O-]
- gamma-Glu-Ala (MNXM1105815; chebi:50619), C8H14N2O5, charge 0, SMILES C[C@H](NC(=O)CC[C@H](N)C(=O)O)C(=O)O
- L-cysteinylglycine (MNXM683; chebi:61694), C5H10N2O3S, charge 0, SMILES [NH3+][C@@H](CS)C(=O)NCC(=O)[O-]
EC numbers: 2.3.2.2 (gamma-glutamyltransferase)

The same reaction in each source database:
- BiGG GTMLT (G glutamyltransferase): Cys Gly C5H10N2O3S + 5 L Glutamyl L alanine C8H13N2O5 = L-Alanine + Reduced glutathione
- ModelSEED rxn09521 (g-glutamyltransferase; GTMLT): L-Alanine + GSH = Cys-Gly + 5-L-Glutamyl-L-alanine
